tgu-miR-9-5p
Taeniopygia guttata, miRTarBase

Content: experimentally tested microRNA to target interactions; genes are those of the organism named

Repressed targets with strong evidence (1):
- FOXP2 (forkhead box P2): Luciferase reporter assay; PMID 24133256
